FruR2 regulon
Xanthomonas campestris pv. campestris str. ATCC 33913, RegPrecise 3

Biological process: Fructose utilization
Effector: Fructose-1-phosphate
Regulator family: LacI
Regulator locus tag: XCC2369
Regulog: FruR2 - Xanthomonadales
Regulator type: Transcription factor
Regulation mode: repressor
Size: 5 genes in 2 operons
Method: comparative genomics reconstruction; positions are relative to the first gene's start codon

Regulated operons:
Operon fruB-fruK-fruA-fruO
  Sites: CACTGGGACCGTTCCCGCTC at -165 (score 5.2); CCGTGGGAACGTTCCCACTA at -55 (score 6.8)
  fruB (XCC2370): PTS system, fructose-specific IIA component (EC 2.7.1.69) / Phosphotransferase system, phosphocarrier protein HPr / Phosphoenolpyruvate-protein phosphotransferase of PTS system (EC 2.7.3.9)
  fruK (XCC2371): 1-phosphofructokinase (EC 2.7.1.56)
  fruA (XCC2372): PTS system, fructose-specific IIB component (EC 2.7.1.69) / PTS system, fructose-specific IIC component (EC 2.7.1.69)
  fruO (XCC2373): Predicted fructose-specific outer membrane porin
Operon fruR2
  Sites: TAGTGGGAACGTTCCCACGG at -127 (score 6.9); GAGCGGGAACGGTCCCAGTG at -17 (score 5.1)
  fruR2 (XCC2369): Transcriptional regulator for fructose utilization, LacI family
